Relations of Homo sapiens CYP2A7P1 in Comparative Toxicogenomics Database, through Pathway Commons

CYP2A7P1 is affected by aflatoxin B1 [PMID 22100608]; sodium arsenite [PMID 29301061].